# hsa-miR-520d-3p

Organism: Homo sapiens
Source: miRTarBase
Content: experimentally tested microRNA to target interactions; genes are those of the organism named

Repressed targets with strong evidence (4):
- UHRF1 (ubiquitin like with PHD and ring finger domains 1): Luciferase reporter assay, Western blotting, qRT-PCR, ChIP-seq (site GCCGGTGATCTCCAAGCACTTCTC); PMID 35664070
- LDLR (low density lipoprotein receptor): Luciferase reporter assay, Western blotting, Immunofluorescence, qRT-PCR; PMID 32528976
- EPHA2 (EPH receptor A2): Immunohistochemistry, Luciferase reporter assay, qRT-PCR, Western blot (site AGACGCACACAGCUGAGCACUUA, AGACGCATGGGTCUGTCGTGAAA); Immunoblot, Luciferase reporter assay, qRT-PCR, Western blot (site AGACGCACACAGCUGAGCACUUA); PMID 25063221, 24002999
- ATG12 (autophagy related 12): Luciferase reporter assay, Western blotting, RNA-seq, qRT-PCR, Flow cytometry; PMID 33389611

Weak evidence from HITS-CLIP, PMID 19536157 (10):
ZBED1, GOLGA2, MAPKAPK5, KBTBD6, ACOX1, ADAM17, FAHD1, ZNF454, CDIPT, FAM114A1

Weak evidence from HITS-CLIP, PMID 21572407 (1):
- PCNX2 (pecanex 2)

Weak evidence from HITS-CLIP, PMID 22927820 (7):
CCDC30, ENTPD4, HAS2, LIAS, MTMR9, SLC35F6, STAC2

Weak evidence from HITS-CLIP, PMID 23313552 (125):
PRXL2A, SF3B3, RPL14, LINC00598, ZNF347, VPS53, TENT4B, GDF5-AS1, C14orf119, TNIP3, RNF34, KCND3, DNAL1, RNF19B, SLC35F5, OCIAD1, ZYG11A, SLC1A5, CCL5, LGSN, GPRIN3, METTL8, MAN2B2, RFK, CD28,
PRPF4, SH3BP5, LRIF1, MANEAL, NUGGC, ASB16, CAPZA2, MYO1F, DDI2, MYLK3, ZNF446, UBOX5, MYPN, LDHD, TLR7, TSPAN6, ACOT9, APEX2, GNB5, SGTB, GTF2IRD2B, ZMAT3, SUGP1, BHMT2, TRAF3IP2,
PDHB, QRFPR, PIGO, ABCG8, RTN2, RBM41, ISCA2, ZNF426, ATP1B3, CCDC198, ZNF578, THEM4, CCDC125, EIF2B2, SYNPO2L, RNF115, GTF2IRD2, MINK1, LY6G5B, BKGD, H2BC11, CFAP68, ZNF665, ORAI2, PARD3,
FKBP14, HS3ST1, UBE2V2, FOXRED2, PTGIS, NOL9, IRAK4, TMOD3, SLC6A4, BCAS4, RABGAP1L, ANKS4B, KLHL27, SLC7A11, ABHD18, DNAJB13, SANBR, TRIOBP, CXorf38, STX4, GEMIN8, KCNK6, TIMM10, DCTN5, XTBD1,
SLC25A33, LRRD1, SERINC1, ZNF7, FAAP24, SPRING1, MSRB2, MTRFR, ZNF174, MSH3, DRAXIN, WWC1, DNAJB4, F2RL1, GPR137B, CEP104, CPT1A, TMEM127, ESR2, HOOK3, C1orf50, GTF2H3, USP15, PDE4C, NUDT3

Weak evidence from HITS-CLIP, PMID 23706177 (6):
- ABI2 (abl interactor 2)
- N4BP2L2 (NEDD4 binding protein 2 like 2)
- RAB42 (RAB42, member RAS oncogene family)
- RMND1 (required for meiotic nuclear division 1 homolog)
- WDR73 (WD repeat domain 73)
- ZNF785 (zinc finger protein 785)

Weak evidence from HITS-CLIP, PMID 23824327 (30):
APOH C15orf40 CBX5 CHCHD5 CYB5A DEGS1 ELOC ESR1 FBXL2 FEM1A GATAD1 GTF2H2C H2BC8 ICA1L LSM3 MELK MFSD2A OSTM1 PNRC1 POLM POLR3F RANGAP1 SEC23B SLC35H1 SPCS1
SPIB SRCAP TM4SF5 WDR53 ZNF554

Weak evidence from HITS-CLIP, PMID 24906430 (1):
- MYH9 (myosin heavy chain 9)

Weak evidence from HITS-CLIP, PMID 27418678 (11):
- C17orf75 (chromosome 17 open reading frame 75)
- DCPH1 (damage control phosphatase 1)
- OLAH (oleoyl-ACP hydrolase)
- MPPE1 (metallophosphoesterase 1)
- ZNF786 (zinc finger protein 786)
- SP2 (Sp2 transcription factor)
- SON (SON DNA and RNA binding protein)
- FAM241A (family with sequence similarity 241 member A)
- DNAAF10 (dynein axonemal assembly factor 10)
- LRRC58 (leucine rich repeat containing 58)
- MRPS10 (mitochondrial ribosomal protein S10)

Weak evidence from PAR-CLIP, HITS-CLIP, PMID 21572407 (1):
ULK1

Weak evidence from PAR-CLIP, PMID 20371350 (16):
PSD3, KLHL21, RPL17-C18orf32, ZBTB18, CRK, C18orf32, RBM12B, CCDC6, POU2F1, KBTBD2, COX6B1, NR2F2, PRRG4, CLIP4, AGMAT, HAUS8

Weak evidence from PAR-CLIP, PMID 21572407 (34):
DAD1, DIS3L, DNAJB14, EIF2S1, F2RL3, FAABTP, FAM89A, FOXJ2, GATA6, GDF11, GLO1, HOXB3, HSPA13, HSPA4L, LCLAT1, LIN52, MASTL, MBNL3, MED17, POLR3A, PRKACB, PTPDC1, RGMB, RHOC, SAMD12,
SAMD8, SATB2, SH3GLB1, SIK1, SNAP47, TFAP4, TMEM100, TNKS2, ZNF805

Weak evidence from PAR-CLIP, PMID 22012620 (62):
RNASEH1, EXO5, CUL3, LIMA1, TXK, MBNL1, INO80D, CCSAP, IGF1R, ARL10, IRF2, CCND2, TNFRSF10B, ELAVL2, FHDC1, CLCN3, ZNF532, ABHD15, REST, ADAT2, SAR1B, PIGA, KREMEN1, HIVEP2, BTG1,
SUZ12, CECR2, SERF1B, FBXL7, RPRD2, LEFTY1, SERF1A, EEIG2, SLAIN2, TIMM17A, NME6, ETNK1, TIPE1, NHSL2, HADHB, BRI3BP, ZNF385A, AVL9, ATP6V1C1, KLF3, PER1, MAP1B, DPP8, PAK2, UNK,
HMBOX1, ICMT, PALS1, HABP4, GALNT3, DLGAP5, DPYSL2, KCNJ8, MCUR1, HAS3, RASGEF1A, ZNF264

Weak evidence from PAR-CLIP, PMID 22100165 (15):
ABLIM1, ATAD2, ATIC, BACH1, CADM2, EMC1, FAM9C, FGF7, HIP1, IFFO1, ITGA2, MACIR, MICA, SORCS2, TSR1

Weak evidence from PAR-CLIP, PMID 22291592 (4):
- DDR2 (discoidin domain receptor tyrosine kinase 2)
- FEM1C (fem-1 homolog C)
- MORC1 (MORC family CW-type zinc finger 1)
- SNX5 (sorting nexin 5)

Weak evidence from PAR-CLIP, PMID 23446348 (74):
NEK8, UBXN2A, NR2C2, MED16, HYPK, ZNF12, GRK7, FXYD5, QSOX1, CEP72, ZNF317, CAVIN1, KIF6, SOCS5, ELK4, MED18, ZNF682, SBNO1, SLC28A1, HMGB1, ZNF514, PFKP, KCNA7, UBN2, WSB1,
COX19, BCL2L2, PRIM1, CREBRF, MFAP2, AGO3, YIPF4, FANCA, MCM7, EFCAB11, GPR157, HNRNPR, GIGYF1, MFN1, GABPB1, NFIB, KCNMB1, CNKSR3, NR2F6, FZD9, TAOK1, FOXK2, IFNAR2, TNRC6B, PARP1,
WEE1, PDPK1, TTC9, C9orf40, BMP8B, TMEM38A, CREB1, GPR155, CMPK1, TMEM134, DNAJC10, SERF2, PLA2G12A, CYCS, IPO9, DCTN6, FOXK1, RESF1, CRCP, MIXL1, RAB11FIP1, CRISPLD2, YOD1, GINS4

Weak evidence from PAR-CLIP, PMID 23592263 (28):
APH1A ARID4B BLCAP BSCL2 CAPRIN2 COX10 CSNK1A1 DAZAP2 DUSP2 ERGIC2 FHIP2A FZD6 KIAA0513 KIF13A KPNA2 LPAR2 MARK2 MIGA2 MKNK2 MYO1D NR1D2 RAB22A SLC22A23 SPRED1 ZBTB33
ZBTB34 ZFYVE26 ZNFX1

Weak evidence from PAR-CLIP, PMID 24398324 (3):
- TXNIP (thioredoxin interacting protein)
- RBBP6 (RB binding protein 6, ubiquitin ligase)
- SUCO (SUN domain containing ossification factor)

Weak evidence from PAR-CLIP, PMID 26701625 (7):
COX6C, KLHDC10, KLHL8, PLEKHM1, RAB3IP, SBF1, SYNJ2BP

Weak evidence from PAR-CLIP, PMID 27292025 (13):
DPP9, DSTYK, GCNT3, GRB10, HNRNPUL1, ISY1, KPNA6, LRCH3, NDUFAF3, SLC12A6, TRIM65, VAMP3, ZNF70
